Superoxides (part 1 of 2)
Homo sapiens, Comparative Toxicogenomics Database, MeSH D013481

Superoxides results in increased phosphorylation of protein:
- MAPK1, MAPK3 (PMID 19268487)
- KDR (PMID 19571580)

Superoxides results in increased expression of protein:
- SOD2 (PMID 16179351)

Superoxides results in increased secretion of protein:
- TGFB1 (PMID 19268487)

Interactions in context:
- ADA protein promotes the reaction [N-Formylmethionine Leucyl-Phenylalanine results in increased abundance of Superoxides] (PMID 10947063)
- SOD1 protein inhibits the reaction [AGT protein modified form results in increased abundance of Superoxides] (PMID 24363997)
- [AKR1C3 protein results in increased reduction of 9,10-phenanthrenequinone] which results in increased abundance of Superoxides (PMID 19442656)
- [AKR1C3 protein results in increased reduction of and affects the activity of benzo(a)pyrene-3,6-quinone] which results in increased chemical synthesis of Superoxides (PMID 21910479)
- [[AKR7A2 protein co-treated with NADP] results in increased reduction of and affects the activity of 4-hydroxyequilenin-o-quinone] which results in increased chemical synthesis of Superoxides (PMID 21910479)
- [[AKR7A2 protein co-treated with NADP] results in increased reduction of and affects the activity of benzo(a)pyrene-7,8-dione] which results in increased chemical synthesis of Superoxides (PMID 21910479)
- ALB protein modified form results in increased chemical synthesis of Superoxides (PMID 25421967)
- Etomidate promotes the reaction [ALB protein modified form results in increased chemical synthesis of Superoxides] (PMID 25421967)
- 3-benzyl-7-(2-benzoxazolyl)thio-1,2,3-triazolo(4,5-d)pyrimidine inhibits the reaction [APP gene mutant form results in increased chemical synthesis of Superoxides] (PMID 22886847)
- APP gene mutant form results in increased chemical synthesis of Superoxides (PMID 22886847)
- GW 501516 inhibits the reaction [APP gene mutant form results in increased chemical synthesis of Superoxides] (PMID 22886847)
- Resveratrol inhibits the reaction [APP protein results in increased abundance of Superoxides] (PMID 16212921)
- Superoxides promotes the reaction [methylselenic acid results in decreased expression of AR protein] (PMID 16928829)
- 1-Butanol inhibits the reaction [ARF6 protein affects the reaction [N-Formylmethionine Leucyl-Phenylalanine results in increased abundance of Superoxides]] (PMID 10931844)
- 1-Butanol inhibits the reaction [ARF6 protein mutant form promotes the reaction [N-Formylmethionine Leucyl-Phenylalanine results in increased abundance of Superoxides]] (PMID 10931844)
- 2,3-Diphosphoglycerate inhibits the reaction [ARF6 protein affects the reaction [N-Formylmethionine Leucyl-Phenylalanine results in increased abundance of Superoxides]] (PMID 10931844)
- 2,3-Diphosphoglycerate inhibits the reaction [ARF6 protein mutant form promotes the reaction [N-Formylmethionine Leucyl-Phenylalanine results in increased abundance of Superoxides]] (PMID 10931844)
- ARF6 protein affects the reaction [N-Formylmethionine Leucyl-Phenylalanine results in increased abundance of Superoxides] (PMID 10931844)
- ARF6 protein mutant form promotes the reaction [N-Formylmethionine Leucyl-Phenylalanine results in increased abundance of Superoxides] (PMID 10931844)
- 8-(4-sulfophenyl)theophylline promotes the reaction [C5 protein modified form results in increased abundance of Superoxides] (PMID 10947063)
- C5 protein modified form results in increased abundance of Superoxides (PMID 10947063)
- Theophylline inhibits the reaction [C5 protein modified form results in increased abundance of Superoxides] (PMID 10947063)
- Theophylline promotes the reaction [C5 protein modified form results in increased abundance of Superoxides] (PMID 10947063)
- CAT protein inhibits the reaction [Superoxides results in increased secretion of TGFB1 protein] (PMID 19268487)
- CAT protein inhibits the reaction [[[Xanthine co-treated with XDH protein] results in increased abundance of Superoxides] which results in increased secretion of TGFB1 protein] (PMID 19268487)
- Superoxides affects the reaction [Fructose results in increased secretion of CCL2 protein] (PMID 19158351)
- CYBA protein promotes the reaction [arsenite results in increased abundance of Superoxides] (PMID 10720412)
- CYBA protein results in increased abundance of Superoxides (PMID 20523355)
- IL1B protein promotes the reaction [CYBB protein results in increased chemical synthesis of Superoxides] (PMID 16354686)
- DCXR protein results in increased chemical synthesis of Superoxides (PMID 28595002)
- [DCXR protein results in increased metabolism of Vitamin K 3] which results in increased chemical synthesis of Superoxides (PMID 28595002)
- Diacetyl inhibits the reaction [[DCXR protein results in increased metabolism of Vitamin K 3] which results in increased chemical synthesis of Superoxides] (PMID 28595002)
- EP300 protein results in decreased abundance of Superoxides (PMID 25440059)
- 3-aminobenzamide inhibits the reaction [ERCC6 gene mutant form results in increased abundance of Superoxides] (PMID 25440059)
- 3-Hydroxybutyric Acid inhibits the reaction [ERCC6 gene mutant form results in increased abundance of Superoxides] (PMID 25440059)
- 6-chloro-2,3,4,9-tetrahydro-1H-carbazole-1-carboxamide inhibits the reaction [3-Hydroxybutyric Acid inhibits the reaction [ERCC6 gene mutant form results in increased abundance of Superoxides]] (PMID 25440059)
- ERCC6 gene mutant form results in increased abundance of Superoxides (PMID 25440059)
- ERCC6 protein results in decreased abundance of Superoxides (PMID 25440059)
- N-(oxo-5,6-dihydrophenanthridin-2-yl)-N,N-dimethylacetamide hydrochloride inhibits the reaction [ERCC6 gene mutant form results in increased abundance of Superoxides] (PMID 25440059)
- NU 1025 inhibits the reaction [ERCC6 gene mutant form results in increased abundance of Superoxides] (PMID 25440059)
- [4,4',4''-(4-propyl-((1)H)-pyrazole-1,3,5-triyl) tris-phenol binds to and results in increased activity of ESR1 protein] which results in decreased abundance of Superoxides (PMID 18354059)
- ESR1 protein affects the reaction [Estradiol results in decreased chemical synthesis of Superoxides] (PMID 18354059)
- [ESR1 protein results in increased susceptibility to Estradiol] which results in increased abundance of Superoxides (PMID 23000059)
- Carbonyl Cyanide p-Trifluoromethoxyphenylhydrazone inhibits the reaction [FMR1 5' UTR mutant form results in increased abundance of Superoxides] (PMID 27385396)
- FMR1 5' UTR mutant form results in increased abundance of Superoxides (PMID 27385396)
- SOD2 protein inhibits the reaction [[Glucose results in increased chemical synthesis of Superoxides] which results in decreased activity of GAPDH protein] (PMID 11050244)
- HMOX1 protein results in decreased abundance of Superoxides (PMID 18178725)
- [tetrathiomolybdate analog results in increased abundance of Superoxides] which results in increased reduction of HMOX1 protein (PMID 19323979)
- HRAS protein mutant form results in increased abundance of Superoxides (PMID 11313892)
- [HRAS protein mutant form results in increased abundance of Superoxides] which results in decreased susceptibility to TNF protein (PMID 11313892)
- IGF1 protein results in decreased abundance of Superoxides (PMID 22843358)
- diphenyleneiodonium inhibits the reaction [IL1B protein results in increased abundance of Superoxides] (PMID 21211511)
- IL1B protein results in increased abundance of Superoxides (PMID 16354686, 21211511)
- 1-Methyl-3-isobutylxanthine promotes the reaction [Albuterol inhibits the reaction [IL5 protein results in increased abundance of Superoxides]] (PMID 16238794)
- Albuterol inhibits the reaction [IL5 protein results in increased abundance of Superoxides] (PMID 16238794)
- ICI 118551 inhibits the reaction [Albuterol inhibits the reaction [IL5 protein results in increased abundance of Superoxides]] (PMID 16238794)
- KAT2A protein results in decreased abundance of Superoxides (PMID 25440059)
- KAT2B protein results in decreased abundance of Superoxides (PMID 25440059)
- [LEP protein results in increased oxidation of Fatty Acids] which results in increased chemical synthesis of Superoxides (PMID 11342529)
- [Superoxides co-treated with Hydroxyl Radical] results in increased oxidation of LPA protein (PMID 11681624)
- [[Superoxides co-treated with Hydroxyl Radical] results in increased oxidation of LPA protein] which results in decreased secretion of SERPINE1 protein (PMID 11681624)
- [MPO protein results in increased oxidation of hydrazine] which results in increased chemical synthesis of Superoxides (PMID 26867495)
- MT3 protein results in decreased susceptibility to Superoxides (PMID 12383939)
- 7,8-dihydrobiopterin promotes the reaction [NOS3 protein results in increased abundance of Superoxides] (PMID 19011239)
- [Equol results in increased chemical synthesis of Superoxides] which results in increased activity of and results in increased phosphorylation of NOS3 protein (PMID 21300668)
- NOS3 protein affects the chemical synthesis of Superoxides (PMID 19696404)
- NOS3 protein results in increased abundance of Superoxides (PMID 19011239)
- sapropterin deficiency inhibits the reaction [NOS3 protein results in increased abundance of Superoxides] (PMID 19011239)
- sapropterin deficiency promotes the reaction [NOS3 protein results in increased abundance of Superoxides] (PMID 19011239)
- tetrakis(N-methyl-4-pyridiniumyl)porphine manganese(III) complex inhibits the reaction [[Equol results in increased chemical synthesis of Superoxides] which results in increased phosphorylation of NOS3 protein] (PMID 21300668)
- NOX4 promotes the reaction [sodium arsenite results in increased abundance of Superoxides] (PMID 26535918)
- PDHA1 protein affects the abundance of Superoxides (PMID 21846590)
- diphenyleneiodonium inhibits the reaction [[POR protein results in increased metabolism of Diquat] which results in increased abundance of Superoxides] (PMID 21215309)
- diphenyleneiodonium inhibits the reaction [[POR protein results in increased metabolism of Paraquat] which results in increased abundance of Superoxides] (PMID 21215309)
- [POR protein results in increased metabolism of Diquat] which results in increased abundance of Superoxides (PMID 21215309)
- [POR protein results in increased metabolism of Paraquat] which results in increased abundance of Superoxides (PMID 21215309)
- [Ethanol results in increased localization of and results in increased activity of PRKCA protein] promotes the reaction [Tetradecanoylphorbol Acetate results in increased abundance of Superoxides] (PMID 10651808)
- [Ethanol results in increased localization of and results in increased activity of PRKCB protein] promotes the reaction [Tetradecanoylphorbol Acetate results in increased abundance of Superoxides] (PMID 10651808)
- [Resveratrol results in decreased activity of RPS6KB1 protein] which results in decreased abundance of Superoxides (PMID 21544240)
- [Sirolimus results in decreased activity of RPS6KB1 protein] which results in decreased abundance of Superoxides (PMID 21544240)
- SELENOH protein results in decreased abundance of Superoxides (PMID 17389926)
- SLC25A14 protein inhibits the reaction [1-Methyl-4-phenylpyridinium results in increased abundance of Superoxides] (PMID 20600837)
- SLC25A14 protein inhibits the reaction [Dopamine results in increased abundance of Superoxides] (PMID 20600837)
- [[Chelating Agents binds to Copper] which affects the activity of SOD1 protein] which results in increased abundance of Superoxides (PMID 31162603)
- SOD1 protein inhibits the reaction [[spermine nitric oxide complex results in increased abundance of Nitric Oxide] which results in increased abundance of Superoxides] (PMID 12489993)
- SOD1 protein results in decreased abundance of Superoxides (PMID 12489993, 15364863, 24363997)
- SOD1 protein results in decreased chemical synthesis of Superoxides (PMID 11756504)
- [tetrathiomolybdate results in decreased activity of SOD1 protein] which results in increased abundance of Superoxides (PMID 18480265)
- [Rotenone results in increased abundance of Superoxides] which results in increased expression of SOD2 protein (PMID 16179351)
- SOD2 protein affects the abundance of Superoxides (PMID 18594523)
- SOD2 protein polymorphism affects the metabolism of Superoxides (PMID 28495429)
- SOD2 protein results in decreased abundance of Superoxides (PMID 16179351, 19265433)
- SOD2 protein results in increased metabolism of Superoxides (PMID 19265433)
- [TNF protein results in increased expression of SOD2 protein] which results in decreased susceptibility to Superoxides (PMID 1850207)
- [[Xanthine co-treated with XDH protein] results in increased abundance of Superoxides] which results in increased secretion of TGFB1 protein (PMID 19268487)
- acetovanillone inhibits the reaction [TNF protein results in increased abundance of Superoxides] (PMID 19608869)
- Acetylcysteine inhibits the reaction [TNF protein results in increased abundance of Superoxides] (PMID 19608869)
- cobaltiprotoporphyrin inhibits the reaction [TNF protein results in increased abundance of Superoxides] (PMID 19608869)
- Cyclosporine inhibits the reaction [[N-Formylmethionine Leucyl-Phenylalanine co-treated with TNF protein] results in increased abundance of Superoxides] (PMID 11121130)
- diphenyleneiodonium inhibits the reaction [TNF protein results in increased abundance of Superoxides] (PMID 19608869, 21211511)
- [N-Formylmethionine Leucyl-Phenylalanine co-treated with TNF protein] results in increased abundance of Superoxides (PMID 11121130)
- Tacrolimus inhibits the reaction [[N-Formylmethionine Leucyl-Phenylalanine co-treated with TNF protein] results in increased abundance of Superoxides] (PMID 11121130)
- TNF protein results in increased abundance of Superoxides (PMID 19608869, 21211511)
- UCP2 protein results in decreased abundance of Superoxides (PMID 25440059)
- taxifolin inhibits the reaction [XDH protein results in increased chemical synthesis of Superoxides] (PMID 19555678)
- XDH protein results in increased chemical synthesis of Superoxides (PMID 19555678)

Effects on cell and tissue processes:
- [1,2-Dihydroxybenzene-3,5-Disulfonic Acid Disodium Salt results in decreased activity of Superoxides] inhibits the reaction [Nitric Oxide results in increased apoptotic process], in Megakaryocytes, Cell Line (PMID 10828028)
- [1,2-Dihydroxybenzene-3,5-Disulfonic Acid Disodium Salt results in decreased activity of Superoxides] inhibits the reaction [[S-Nitrosoglutathione results in increased abundance of Nitric Oxide] which results in increased apoptotic process], in Megakaryocytes, Cell Line (PMID 10828028)
- [Arsenic Trioxide results in increased apoptotic process] which results in increased abundance of Superoxides, in U937 Cells (PMID 11304686)
- [[Bezafibrate co-treated with Medroxyprogesterone Acetate] results in increased abundance of Superoxides] which results in increased apoptotic process, in Lymphocytes, Tumor Cells, Cultured (PMID 20634492)
- [CAT protein results in decreased activity of Superoxides] inhibits the reaction [Nitric Oxide results in increased apoptotic process], in Megakaryocytes, Cell Line (PMID 10828028)
- [Indomethacin results in decreased activity of Superoxides] inhibits the reaction [Nitric Oxide results in increased apoptotic process], in Megakaryocytes, Cell Line (PMID 10828028)
- [Oxypurinol results in decreased activity of Superoxides] inhibits the reaction [Nitric Oxide results in increased apoptotic process], in Megakaryocytes, Cell Line (PMID 10828028)
- [Acetylcysteine results in increased cellular oxidant detoxification] inhibits the reaction [Coumestrol results in increased abundance of Superoxides], in Mammary Glands, Human, Cell Line, Tumor (PMID 28986287)
- [2-(4-aminophenyl)-1,3,2-dithiarsinane results in increased detection of oxidative stress] which results in increased abundance of Superoxides, in HL-60 Cells (PMID 24867309)
- [6-iodo-5-hydroxy-eicosatrienoic acid, delta-lactone results in increased detection of oxidative stress] which results in increased abundance of Superoxides, in Thyroid Gland, Cell Line, Tumor, Mitochondria (PMID 28993239)
- [Arsenic results in increased detection of oxidative stress] which results in increased abundance of Superoxides, in Bronchi, Epithelial Cells, Cell Line, Transformed, Mitochondria (PMID 38723480)
- FTO protein inhibits the reaction [[Arsenic results in increased detection of oxidative stress] which results in increased abundance of Superoxides], in Bronchi, Epithelial Cells, Cell Line, Transformed, Mitochondria (PMID 38723480)
- IGF2BP3 protein affects the reaction [[Arsenic results in increased detection of oxidative stress] which results in increased abundance of Superoxides], in Bronchi, Epithelial Cells, Cell Line, Transformed, Mitochondria (PMID 38723480)
- ML-792 inhibits the reaction [[Arsenic results in increased detection of oxidative stress] which results in increased abundance of Superoxides], in Bronchi, Epithelial Cells, Cell Line, Transformed, Mitochondria (PMID 38723480)
- ML-792 promotes the reaction [FTO protein inhibits the reaction [[Arsenic results in increased detection of oxidative stress] which results in increased abundance of Superoxides]], in Bronchi, Epithelial Cells, Cell Line, Transformed, Mitochondria (PMID 38723480)
- [Rotenone results in increased detection of oxidative stress] which results in increased abundance of Superoxides, in Dermis, Fibroblasts, Cell Line (PMID 37394047)
- SENP1 protein affects the reaction [[Arsenic results in increased detection of oxidative stress] which results in increased abundance of Superoxides], in Bronchi, Epithelial Cells, Cell Line, Transformed, Mitochondria (PMID 38723480)
- SENP6 protein affects the reaction [[Arsenic results in increased detection of oxidative stress] which results in increased abundance of Superoxides], in Bronchi, Epithelial Cells, Cell Line, Transformed, Mitochondria (PMID 38723480)
- Superoxides results in increased Fc-gamma receptor signaling pathway involved in phagocytosis, in Neutrophils (PMID 3049672)
- Superoxides results in increased Fc-gamma receptor signaling pathway involved in phagocytosis, in Monocytes (PMID 3049672)
- [[Chelating Agents binds to Copper] which results in increased negative regulation of superoxide dismutase activity] which results in increased abundance of Superoxides, in Prostate, Cell Line, Tumor (PMID 30911355)
- [[Chelating Agents binds to Copper] which results in increased negative regulation of superoxide dismutase activity] which results in increased abundance of Superoxides, in Prostate, Cell Line, Transformed (PMID 30911355)
- [1,2-Dihydroxybenzene-3,5-Disulfonic Acid Disodium Salt inhibits the reaction [Sodium Selenite results in increased abundance of Superoxides]] which results in decreased positive regulation of apoptotic process, in Lung, Cell Line, Tumor (PMID 24535002)
- [polyethylene glycol-superoxide dismutase inhibits the reaction [Sodium Selenite results in increased abundance of Superoxides]] which results in decreased positive regulation of apoptotic process, in Lung, Cell Line, Tumor (PMID 24535002)
- [Sodium Selenite results in increased abundance of Superoxides] which results in increased positive regulation of apoptotic process, in Lung, Cell Line, Tumor (PMID 24535002)
- [Superoxides results in increased metabolism of Methylmercury Compounds] which results in increased positive regulation of cell death, in Astrocytes, Cell Line (PMID 26111762)
- CXCR2 gene mutant form inhibits the reaction [[AGT protein modified form results in increased positive regulation of NAD(P)H oxidase activity] which results in increased chemical synthesis of Superoxides], in Aorta (PMID 27678262)
- [Sodium Selenite results in increased abundance of Superoxides] which results in increased positive regulation of necrotic cell death, in Lung, Cell Line, Tumor (PMID 24535002)
- SOD1 protein inhibits the reaction [[AGT protein modified form results in increased abundance of Superoxides] which results in decreased positive regulation of potassium ion transmembrane transport], in Brain, Neurons, Cell Line, Tumor (PMID 24363997)
- Carnosine inhibits the reaction [[cupric chloride results in increased positive regulation of reactive oxygen species biosynthetic process] which results in increased abundance of Superoxides], in Erythrocytes (PMID 32745495)
- [Coumestrol results in increased positive regulation of reactive oxygen species biosynthetic process] which results in increased abundance of Superoxides, in Mammary Glands, Human, Cell Line, Tumor (PMID 28986287)
- [cupric chloride results in increased positive regulation of reactive oxygen species biosynthetic process] which results in increased abundance of Superoxides, in Erythrocytes (PMID 32745495)
- [Hydrogen Peroxide results in increased positive regulation of reactive oxygen species biosynthetic process] which results in increased abundance of Superoxides, in Retinal Pigment Epithelium, Cell Line (PMID 30404999)
- Melatonin inhibits the reaction [[Hydrogen Peroxide results in increased positive regulation of reactive oxygen species biosynthetic process] which results in increased abundance of Superoxides], in Retinal Pigment Epithelium, Cell Line (PMID 30404999)
